CJY compound
Homo sapiens, Comparative Toxicogenomics Database, MeSH C523261

CJY compound results in decreased activity of protein:
- ABCB1 (PMID 17637197)
